Kinetic measurements of one enzymatic reaction
Pueraria lobata: Hexosyltransferases (EC 2.4.1), UGT43 (A0A172J2G3). Source: Molecular characterization of the C-glucosylation for puerarin biosynthesis in Pueraria lobata (PMID 28207970).
  - forward direction; tissue root; recombinant; 30 °C; concentration(Genistein) 0 to 0.0002 M, Km(Genistein) 1.216e-05 ± 1.58e-06 M, kcat 0.45 ± 0.01 s^-1, concentration(unknown compound) 0.05 mg/ml, concentration(UDPglucose) 0.0005 M

Reaction: UDPglucose + Genistein <-> UDP + Genistein 8-C-glucoside (SABIO-RK)